OptFlux repository model iCyp752: Valine, leucine and isoleucine degradation
Organism: an organism that the file does not name
3 reactions and 1 gene.
The model file names no subsystems; reactions are grouped by the subsystem or pathway that their identifiers have in BiGG, VMH, KEGG or MetaCyc, so a group may be only a fragment of its pathway.

- 2-Oxoglutarate + L-Leucine ⇌ L-Glutamate + 4MOP in the cytosol. L-Leucine:2-oxoglutarate aminotransferase (EC 2.6.1.42), encoded by PCC8801_2802.
- 2-Oxoglutarate + L-Valine ⇌ L-Glutamate + 3-Methyl-2-oxobutanoate in the cytosol. L-Valine:2-oxoglutarate aminotransferase (EC 2.6.1.42), encoded by PCC8801_2802.
- 2-Oxoglutarate + L-Isoleucine ⇌ L-Glutamate + 3MOP in the cytosol. L-Isoleucine:2-oxoglutarate aminotransferase (EC 2.6.1.42), encoded by PCC8801_2802.